Organism: Homo sapiens
Cofactors: 2 Zinc (II) ion
EC: 3.1.2.6

## Reactions catalysed
S-Lactoylglutathione + Water => Glutathione + D-Lactic acid + Hydrogen Ion

## Function
Thiolesterase that catalyzes the hydrolysis of S-D-lactoyl-glutathione to form glutathione and D-lactic acid.

Enzyme or complex: Hydroxyacylglutathione hydrolase, mitochondrial (HAGH, UniProt Q16775)